Mir93 (MGI:MGI:3619439)
Organism: Mus musculus
Type: Gene Ontology causal activity model

Annotated activities:
- Mir93 acts causally upstream of or within sensory perception of sound [expression pattern: PMID 23646144]
- Mir93 acts causally upstream of or within Wnt signaling pathway (occurs in skin) [direct assay: PMID 16682203]
- Mir93 acts causally upstream of or within regulation of viral genome replication [mutant phenotype: PMID 17613256]
- Mir93 acts causally upstream of or within in utero embryonic development [genetic interaction: PMID 18329372]
- Mir93 acts causally upstream of or within negative regulation of apoptotic process [genetic interaction: PMID 18329372]
- Mir93 acts causally upstream of or within negative regulation of B cell apoptotic process [genetic interaction: PMID 18329372]
- Mir93 acts causally upstream of or within long-term synaptic potentiation [expression pattern: PMID 25858512]